APOF, apolipoprotein F (Macaca mulatta)

Lipid-related gene in the LIPID MAPS Proteome Database (LMP013815). Gene ID 712761. UniProt F6R1M2.

Alternate names: apolipoprotein F;
Map Location: chromosome:11
GO process: cholesterol efflux (IEA); cholesterol metabolic process (IEA); triglyceride metabolic process (IEA)
Domains: Apolipoprotein F